CMG-Pol epsilon complex
Organism: Saccharomyces cerevisiae S288C
Complex Portal accession: CPX-1556
Assembly: Heteropentadecamer

Functions in leading-strand replication, concurrently unwinding and synthesizing DNA on the leading strand.

Gene Ontology: DNA-directed DNA polymerase activity (GO:0003887); DNA helicase activity (GO:0003678); ATP binding (GO:0005524); nuclear replication fork (GO:0043596); single-stranded DNA binding (GO:0003697); nucleus (GO:0005634)

Components:
1. the complex DNA polymerase epsilon complex (CPX-2110)
2. the complex CMG helicase complex (CPX-297)

All protein subunits: CDC45, DPB2, DPB3, DPB4, MCM2, MCM3, MCM4, MCM5, MCM6, MCM7, POL2, PSF1, PSF2, PSF3, SLD5
EC: 2.7.7.7, 3.6.4.12
Evidence: biological system reconstruction evidence based on inference from background scientific knowledge used in manual assertion (ECO:0005547)
References: PMID 25313033